Acetyldigoxin
KEGG drug D07555
Also called: Cedigossima (TN)

Properties:
* Formula: C43H66O15
* Exact mass: 822.4402
* Mol weight: 822.97

Efficacy:
* Cardiotonic

Targets:
* ATP1A

Pathways of the targets:
* Cardiac muscle contraction (hsa04260)
* Adrenergic signaling in cardiomyocytes (hsa04261)

Class:
* Cardiovascular agent
* DG01703  Cardiotonic
* DG01698  Cardiac glycoside
* DG01697  Digitalis cardiac glycoside

Classification:
* Anatomical Therapeutic Chemical (ATC) classification > C CARDIOVASCULAR SYSTEM > C01 CARDIAC THERAPY > C01A CARDIAC GLYCOSIDES > C01AA Digitalis glycosides > C01AA02 Acetyldigoxin
* Drug groups > Cardiovascular agent > DG01703  Cardiotonic > DG01698  Cardiac glycoside > DG01697  Digitalis cardiac glycoside
* Target-based classification of drugs > Enzymes > Hydrolases (EC3) > ATPase > ATP1A

Comment:
* Digitalis glycoside
* Same as: C22189
* ATC code: C01AA02

Cross-references:
* CAS: 5511-98-8
* PubChem: 51091876
* LigandBox: D07555
* NIKKAJI: J20.611C
